Relations of Homo sapiens CIT in PhosphoSitePlus, through Pathway Commons

CIT controls phosphorylation of GLI2 [PMID 20068231, 21712546, 25416949, 27251275]; MYL9 [PMID 2966156, 3036866, 3079756, 3839510, 8702756, 9619630 and 82 more].